iAM_Pf480: NAD Metabolism
Organism: Plasmodium falciparum 3D7
3 reactions and 2 genes.
The model file names no subsystems; reactions are grouped by the subsystem or pathway that their identifiers have in BiGG, VMH, KEGG or MetaCyc, so a group may be only a fragment of its pathway.

- ATP + Deamino-NAD+ + L-Glutamine + H2O → AMP + L-Glutamate + H+ + NAD+ + Diphosphate in the cytosol. Nicotinate-mononucleotide adenylyltransferase (EC 6.3.5.1), encoded by NADSYN [PF3D7_0926700].
- H+ [cytosol] + NADH [mitochondria] + NADP+ [mitochondria] ⇌ H+ [mitochondria] + NAD+ [mitochondria] + NADPH [mitochondria]. NAD(P) transhydrogenase (EC 1.6.1.5, 1.6.1.2), encoded by NTH [PF3D7_1453500].
- H+ + Nicotinamide + 5-Phospho-alpha-D-ribose 1-diphosphate → NMN + Diphosphate in the cytosol. NMN synthetase (EC 2.4.2.12), no gene assigned.

Genes: NADSYN, NTH